MNXR164088: reaction in the MetaNetX namespace

Reaction: UDP + helicin + H(+) = UDP-alpha-D-glucose + salicylaldehyde
Mass and charge balanced.
Compounds:
- UDP (MNXM1102128; chebi:58223), C9H11N2O12P2, charge -3, SMILES O=C1C=CN([C@@H]2O[C@H](COP(=O)([O-])OP(=O)([O-])[O-])[C@@H](O)[C@H]2O)C(=O)N1
- helicin (MNXM156504; chebi:73235), C13H16O7, charge 0, SMILES O=CC1=CC=CC=C1O[C@@H]1O[C@H](CO)[C@@H](O)[C@H](O)[C@H]1O
- H(+) (MNXM1; mnx:PROTON), H, charge 1, SMILES [H+]
- UDP-alpha-D-glucose (MNXM1364019; chebi:58885), C15H22N2O17P2, charge -2, SMILES O=C1C=CN([C@@H]2O[C@H](COP(=O)([O-])OP(=O)([O-])O[C@H]3O[C@H](CO)[C@@H](O)[C@H](O)[C@H]3O)[C@@H](O)[C@H]2O)C(=O)N1
- salicylaldehyde (MNXM1593; chebi:16008), C7H6O2, charge 0, SMILES O=CC1=CC=CC=C1O
EC numbers: 2.4.1

The same reaction in each source database:
- MetaCyc RXN-18821: UDP-alpha-D-glucose + salicylaldehyde => helicin + UDP + H+
- ModelSEED rxn43924: Salicylaldehyde + UDP-GLUCOSE = UDP + 2-formylphenyl beta-D-glucopyranoside
